Pathway figure: Interconnected altered metabolic pathways in WB-affected muscles
Paper: Muscle Metabolome Profiles in Woody Breast-(un)Affected Broilers: Effects of Quantum Blue Phytase-Enriched Diet. Elizabeth Greene, et al. Front Vet Sci. 2020;7:458. PMC7417653, F5

Caption: Interconnected altered metabolic pathways in WB-affected muscles. Altered metabolites from the top canonical pathway analysis along with their cross-independence in KEGG pathways. Red text metabolites represent elevated mean intensity in WB-affected, whereas green text represent reduced intensity. The figure is representative and not for scale.
